EC 2.6.1.58: phenylalanine(histidine) transaminase (BRENDA)
Reaction: L-phenylalanine + pyruvate = phenylpyruvate + L-alanine
Class: Transferases > Transferring nitrogenous groups > Transaminases
Synonyms: aminotransferase, phenylalanine (histidine), histidine:pyruvate aminotransferase, phenylalanine (histidine) aminotransferase, phenylalanine(histidine):pyruvate aminotransferase
BRENDA pathways: histidine metabolism; methionine metabolism; phenylalanine metabolism; tyrosine metabolism
KEGG pathways: Biosynthesis of secondary metabolites; Phenylalanine metabolism; Phenylalanine, tyrosine and tryptophan biosynthesis; Tropane, piperidine and pyridine alkaloid biosynthesis; Tyrosine metabolism
MetaCyc pathways: L-histidine degradation V; L-homophenylalanine biosynthesis; L-methionine degradation III; L-phenylalanine degradation III; L-tyrosine degradation III

Minatogawa, Y.; Noguchi, T.; Kido, R. Species distribution and properties of hepatic phenylalanine (histidine):pyruvate aminotransferase (1977), Hoppe-Seyler's Z. Physiol. Chem., 358, 59-67.
Organisms: Canis lupus familiaris, Cavia porcellus, Gallus gallus, Homo sapiens, Oryctolagus cuniculus, Sus scrofa, Mus musculus, Rattus norvegicus
Protein: injection of glucagon elevates activity [Mus musculus, Rattus norvegicus]
Natural substrates and products: L-phenylalanine + pyruvate -> phenylpyruvate + L-alanine [Mus musculus]
Substrates and products: L-glutamine + phenylpyruvate -> 5-amino-2,5-dioxopentanoic acid + L-phenylalanine [Mus musculus]; L-histidine + pyruvate -> 3-(1H-imidazol-4-yl)-2-oxopropanoate + L-alanine (about 50% of activity compared to L-phenylalanine) [Mus musculus]; L-methionine + phenylpyruvate -> 4-methylsulfanyl-2-oxobutanoate + L-phenylalanine [Mus musculus]; L-phenylalanine + pyruvate -> phenylpyruvate + L-alanine (highest activity) [Mus musculus]; L-serine + phenylpyruvate -> 3-hydroxy-2-oxopropanoate + L-phenylalanine [Mus musculus]; L-tyrosine + pyruvate -> 3-(4-hydroxyphenyl)-2-oxopropanoate + L-alanine (about 27% of activity compared to L-phenylalanine) [Mus musculus]; oxaloacetate and hydroxypyruvate may replace pyruvate as amino acceptor at lower rates, little or no activity with 2-oxoglutarate [Mus musculus]
Cofactors: pyridoxal 5'-phosphate [Mus musculus]
Activators (+): pyridoxal 5'-phosphate [Mus musculus]
Inhibitors (-): histidine (10 mM: 56% inhibition with L-phenylalanine and pyruvate as substrates) [Mus musculus]; hydroxylamine (0.5 mM: 63% inhibition) [Mus musculus]; Isonicotinic acid hydrazide (2 mM: 27% inhibition) [Mus musculus]; KCN (1 mM: 22% inhibition) [Mus musculus]; L-methionine (10 mM: competitive inhibitor) [Mus musculus]; p-chloromercuribenzoate (0.25 mM: 48% inhibition, reactivation by addition of 2-mercaptoethanol) [Mus musculus]; Semicarbazide (1 mM: 12% inhibition) [Mus musculus]
KM: 6.9 mM for histidine (cosubstrate pyruvate, pH 8.9, 37°C) [Mus musculus]; 21 mM for pyruvate (cosubstrate L-histidine, pH 8.9, 37°C) [Mus musculus]
Specific activity: 13.8 µmol/min/mg (L-histidine with pyruvate, pH 8.9, 37°C) [Mus musculus]
Localisation: cytosol (mitochondrial fraction: 70% of enzymatic activity, cytosolic fraction: 12%) [Mus musculus]; mitochondrion (mitochondrial fraction: 70% of enzymatic activity, cytosolic fraction: 12%) [Mus musculus]
Source tissue: liver [Mus musculus]
Subunits: dimer (2 * 38000-42000, SDS-PAGE) [Mus musculus]
Molecular weight: 71000-81000 Da (gel filtration) [Mus musculus]; 75000-85000 Da (sucrose density gradient centrifugation) [Mus musculus]
pH optimum: 9 [Mus musculus]
Temperature optimum: 37 °C (assay at) [Gallus gallus, Cavia porcellus, Mus musculus, Homo sapiens, Rattus norvegicus, Sus scrofa, Oryctolagus cuniculus, Canis lupus familiaris]
Thermal stability: 80 °C (1 h, in 15 mM potassium phosphate buffer, pH 7.5: stable) [Mus musculus]
Stability: freezing and thawing, loss of most of activity [Mus musculus]
Storage: 4°C, purified enzyme in 0.05 mM potassium phosphate buffer, pH 7.5, rapid inactivation [Mus musculus]; 4°C, purified enzyme in 50 mM potassium phosphate buffer, pH 7.5, stable for at least 2 weeks [Mus musculus]
Purification: partial, isoelectric focusing of the purified enzyme results in detection of 4 forms with different pI, all forms are nearly identical with respect to physical and enzymatic properties, all forms are responsive to glucagon [Mus musculus]